L-tyrosine biosynthesis I

3 reactions in ModelSEED biochemistry, ordered through shared intermediates.

1. L-tyrosine:2-oxoglutarate aminotransferase (rxn00527): 2-Oxoglutarate + L-Tyrosine <=> L-Glutamate + p-hydroxyphenylpyruvate. EC 2.6.1.1, 2.6.1.5, 2.6.1.57, 2.6.1.9; dG'0 0.1 +/- 0.0 kcal/mol (openTECR)
2. Chorismate pyruvatemutase (rxn01256): Chorismate => Prephenate. EC 5.4.99.5
3. Prephenate:NAD+ oxidoreductase(decarboxylating) (rxn01268): NAD + Prephenate => NADH + CO2 + p-hydroxyphenylpyruvate. EC 1.3.1.12

Classes: L-tyrosine Biosynthesis; Proteinogenic Amino Acid Biosynthesis; Amino Acid Biosynthesis; Secondary Metabolite Biosynthesis

Contained in: superpathway of L-tyrosine biosynthesis; superpathway of aromatic amino acid biosynthesis; superpathway of chorismate metabolism

Contains: 4-hydroxyphenylpyruvate biosynthesis